Text mining of the figure suggests these Homo sapiens genes: KEAP1, PTEN, CTNNB1

Caption: RES-flooding approaches modify various known and postulated redox-sensitive players (labeled with “–SH”) regulating manifold pathways. Examples shown include PI3K/Akt/mTOR[,], NF-κB[], Keap1/Nrf-2[] and β-catenin/Wnt signaling[]. Both cooperative and antagonistic events are elicited: e.g., PTEN and Akt3 are each inhibited by RES adduction, but the effects of each inhibition are antagonistic, suggesting that the change in signaling is dominated by the relative importance of flux through the pathway on PTEN/Akt3 and PTEN/Akt3’s relative RES-sensitivities. RES also modulates PLC activity and accelerates PIP2 hydrolysis[], further complicating the RES-dependent regulation. Similar issues are encountered in NF-κB stress-responsive pathway. Oxidative stress induced by RES or ROS triggers inflammatory NF-κB signaling through upstream receptors/kinases activation, leading to IKK phosphorylation. The activated IKK phosphorylates IκB to release NF-κB transcription factor (p50/p65-complex), triggering transcription[]. On the other hand, RES also reportedly covalently modifies (and suppresses the activity of) IKK to impede NF-κB signaling[]. The key negative regulator of NF-κB signaling IκB also is covalently inactivated by RES upon bulk RES-exposure conditions. These conflicting RES regulatory events in NF-κB signaling occur predominantly at low to modest HNE concentration (1–5 μM). Bolus approaches can also mask RES-regulated pathway intersections, such as the crosstalk between Keap1/Nrf-2 and β-catenin/Wnt pathways[]. See text and for discussion.
Paper: Genie in a bottle: Controlled release helps tame natural polypharmacology?. Marcus J. C. Long, et al. Curr Opin Chem Biol. ;51:48-56. PMC6698416, F3
Pathway figure: Challenges in deconstructing multicomponent cell responses triggered as a result of uncontrolled RES-exposure
